E3 ubiquitin ligase: SPOP (speckle type BTB/POZ protein)
Species: Homo sapiens
Database: UbiBrowser, known E3 ligase substrates
Description: E3 family: BTB_3

Substrates (42):
- PDHX (pyruvate dehydrogenase complex component X): PMID 22199232
- TRIM24 (tripartite motif containing 24): PMID 25278611
- ZBTB3 (zinc finger and BTB domain containing 3): Here we analyzed changes in the ubiquitin landscape induced by endometrial cancer-associated SPOP mutations and identified BRD2,  BRD3 and BRD4 proteins (BETs) as SPOP-CUL3 substrates that are preferentially degraded by endometrial cancer-associated SPOP mutants; PMID 28805821
- BMI1 (BMI1 proto-oncogene, polycomb ring finger): PMID 15897469
- TP53BP1 (tumor protein p53 binding protein 1): 53BP1-bound SPOP induces polyubiquitination of 53BP1, eliciting 53BP1 extraction from chromatin by a valosin-containing protein/p97 segregase complex; PMID 34144977
- GLI2 (GLI family zinc finger 2): PMID 22199232
- ESR1 (estrogen receptor 1): PMID 25766326
- GLI1 (GLI family zinc finger 1): PMID 22199232
- SETD2 (SET domain containing 2, histone lysine methyltransferase): We demonstrate that SPOP is critically involved in SETD2 stability control and that the SPOP/CUL3 complex is responsible for SETD2 polyubiquitination both in vivo and in vitro ChIP-Seq analysis and biochemical experiments demonstrate that modulation of SPOP expression confers differential H3K36me3 on SETD2 target genes, and induce H3K36me3-coupled alternative splicing events; PMID 27614073
- HIPK2 (homeodomain interacting protein kinase 2): Here, we report that upon DNA damage, SPOP is phosphorylated at Ser119 by the ATM serine/threonine kinase, which potentiates the binding of SPOP to homeodomain-interacting protein kinase 2 (HIPK2), resulting in a nondegradative ubiquitination of HIPK2; PMID 34133717
- FASN (fatty acid synthase): Here, we provide evidence that FASN is a substrate of SPOP and that interaction of these proteins induces FASN ubiquitination and proteasome-dependent degradation; PMID 30955223
- FADD (Fas associated via death domain): We also found that ubiquitin ligase SPOP (speckle-type POZ protein) binds to FADD and mediates its degradation, which can be blocked by MG132 treatment; PMID 30190126
- BRD4 (bromodomain containing 4): Prostate cancer-associated SPOP mutations confer resistance to BET inhibitors through stabilization of BRD4.; PMID 28805820
- PTEN (phosphatase and tensin homolog): PMID 24656772
- JUN (Jun proto-oncogene, AP-1 transcription factor subunit): PMID 19164706
- GLI3 (GLI family zinc finger 3): PMID 22199232
- CD274 (CD274 molecule): Loss-of-function mutations in SPOP compromise ubiquitination-mediated PD-L1 degradation, leading to increased PD-L1 levels and reduced numbers of tumour-infiltrating lymphocytes in mouse tumours and in primary human prostate cancer specimens; PMID 29160310
- LATS1 (large tumor suppressor kinase 1): Mechanistically, SPOP specifically interacted with LATS1, and promoted the poly-ubiquitination and subsequent degradation of LATS1 in a degron-dependent manner; PMID 32460168
- SYT12 (synaptotagmin 12): SPOP binds to SYT12 and mediates SYT12's K48-linked polyubiquitination and subsequent proteasomal degradation.; PMID 40640517
- INF2 (inverted formin 2): Here, we revealed that SPOP recognizes a Ser/Thr (S/T)-rich motif in the C-terminal region of INF2 and triggers atypical polyubiquitination of INF2; PMID 28448495
- BRD3 (bromodomain containing 3): Here we analyzed changes in the ubiquitin landscape induced by endometrial cancer-associated SPOP mutations and identified BRD2, BRD3 and BRD4 proteins (BETs) as SPOP-CUL3 substrates that are preferentially degraded by endometrial cancer-associated SPOP mutants; PMID 28805821
- PGR (progesterone receptor): PMID 26693071
- NANOG (Nanog homeobox): PMID 31624231, 30595538
- CAPRIN1 (cell cycle associated protein 1): RESULTS: The cytoplasmic form of wild-type (WT) SPOP recognizes and triggers ubiquitin-dependent degradation of Caprin1; PMID 31771591
- KCNH2 (potassium voltage-gated channel subfamily H member 2): PMID 26344095
- ILF3 (interleukin enhancer binding factor 3): Mechanistic studies showed that the EGF-MEK-ERK pathway mediates ILF3 phosphorylation, which hinders E3 ligase speckle-type POZ protein (SPOP)-mediated poly-ubiquitination and degradation of ILF3; PMID 31772275
- DPPA2 (developmental pluripotency associated 2): SPOP suppresses testicular germ cell tumors progression through ubiquitination and degradation of DPPA2; PMID 33862460
- ERG (ETS transcription factor ERG): Recent reports suggest that SPOP acts as a ubiquitin ligase for ERG and propose that ERG stabilization is the oncogenic effector of SPOP mutation; PMID 29202479
- CCNE1 (cyclin E1): PMID 30237511
- MYD88 (MYD88 innate immune signal transduction adaptor): The E3 ubiquitin ligase SPOP controls resolution of systemic inflammation by triggering MYD88 degradation; PMID 31406379
- DUSP6 (dual specificity phosphatase 6): PMID 24656772
- BRD2 (bromodomain containing 2): Here we analyzed changes in the ubiquitin landscape induced by endometrial cancer-associated SPOP mutations and identified BRD2, BRD3 and BRD4 proteins (BETs) as SPOP-CUL3 substrates that are preferentially degraded by endometrial cancer-associated SPOP mutants; PMID 28805821
- MACROH2A1 (macroH2A.1 histone): PMID 15897469
- CDC20 (cell division cycle 20): Here, we identified the Cdc20 oncoprotein as a novel ubiquitin substrate of SPOP; PMID 27780719
- HDAC6 (histone deacetylase 6): Cullin 3SPOP ubiquitin E3 ligase promotes the poly-ubiquitination and degradation of HDAC6; PMID 28599312
- DUSP7 (dual specificity phosphatase 7): PMID 24656772
- GLYR1 (glyoxylate reductase 1 homolog): PMID 25278611
- DEK (DEK proto-oncogene): PMID 25278611
- BRMS1 (BRMS1 transcriptional repressor and anoikis regulator): PMID 22199232
- DAXX (death domain associated protein): PMID 16524876
- AR (androgen receptor): PMID 24508459, 25274033
- NCOA3 (nuclear receptor coactivator 3): PMID 21577200
